Pathway figure: Huaier inhibited breast cancer progression through linc00339/miR-4656/CSNK2B signaling pathway
Paper: Huaier Suppresses Breast Cancer Progression via linc00339/miR-4656/CSNK2B Signaling Pathway. Wei Wang, et al. Front Oncol. 2019;9:1195. PMC6857111, F11
Text mining of the figure suggests these Homo sapiens genes: LINC00339, MIR4656, CSNK2B

Caption: Huaier inhibited breast cancer progression through linc00339/miR-4656/CSNK2B signaling pathway. Huaier decreased the level of linc00339. Linc00339 sponged miR-4656, and enhanced the function of CSNK2B, thereby accelerating breast cancer progression.
